Organism: Thermoanaerobacter pseudethanolicus (strain ATCC 33223 / 39E) (Clostridium thermohydrosulfuricum)

Sub-pathway: (S)-tetrahydrodipicolinate from L-aspartate
Step 3 of 4: 4-hydroxy-tetrahydrodipicolinate synthase, gene dapA (Teth39_1502), UniProt B0KAL7, EC 4.3.3.7
  L-aspartate 4-semialdehyde + pyruvate = (2S,4S)-4-hydroxy-2,3,4,5-tetrahydrodipicolinate + H2O + H(+) [RHEA:34171]
  Location: Cytoplasm
  Function: Catalyzes the condensation of (S)-aspartate-beta-semialdehyde [(S)-ASA] and pyruvate to 4-hydroxy-tetrahydrodipicolinate (HTPA).
  Evidence for the pathway: by sequence model

Sub-pathway: LL-2,6-diaminopimelate from (S)-tetrahydrodipicolinate (acetylase route)
Step 1 of 3: 2,3,4,5-tetrahydropyridine-2,6-dicarboxylate N-acetyltransferase, gene dapH (Teth39_1504), UniProt B0KAL9, EC 2.3.1.89
  (S)-2,3,4,5-tetrahydrodipicolinate + acetyl-CoA + H2O = L-2-acetamido-6-oxoheptanedioate + CoA [RHEA:13085]
  Evidence for the pathway: by sequence model

Pathway: L-lysine biosynthesis via DAP pathway (amino-acid biosynthesis) in Thermoanaerobacter pseudethanolicus (strain ATCC 33223 / 39E) (Clostridium thermohydrosulfuricum).
